One subsystem of OptFlux repository model iCY1106, a genome-scale metabolic model of an organism that the file does not name: 14 reactions and 15 genes.

- adenosine 5'-triphosphate + acetyl coenzyme a + hydrogencarbonate ⇌ adenosine 5'-diphosphate + orthophosphate + malonyl-coa in the cytoplasm. Acetyl-CoA carboxylase (EC 6.4.1.2), encoded by MA-184-380.
- coenzyme a + nad+ + water + (S)-Methylmalonate semialdehyde → NADH + H+ + hydrogencarbonate + propionyl-coa in the mitochondrion. Methylmalonate-semialdehyde dehydrogenase (EC 1.2.1.27), encoded by MA-153-351.
- (r)-s-lactoylglutathione ⇌ methylglyoxal + glutathione in the cytoplasm. lactoylglutathione lyase (EC 4.4.1.5), encoded by MA-101-220.
- water + (r)-s-lactoylglutathione → H+ + glutathione + (r)-lactate in the cytoplasm. hydroxyacylglutathione hydrolase (EC 3.1.2.6), encoded by (MA-055-255) or (MA-213-29).
- water + (r)-s-lactoylglutathione → H+ + (r)-lactate + glutathione in the mitochondrion. hydroxyacylglutathione hydrolase (EC 3.1.2.6), encoded by MA-213-29.
- nad+ + (r)-lactate ⇌ pyruvate + NADH + H+ in the mitochondrion. D-lactate dehydrogenase (EC 1.1.1.28), encoded by MA-213-573.
- H+ + NADPH + glyoxylate → nicotinamide adenine dinucleotide phosphate + glycolate in the cytoplasm. glyoxylate reductase (NADP[c] +) (EC 1.1.1.79), encoded by MA-182-48.
- nicotinamide adenine dinucleotide phosphate + (s)-malate → pyruvate + carbon dioxide + NADPH in the mitochondrion. malate dehydrogenase (oxaloacetate-decarboxylating) (NADP[m] +) (EC 1.1.1.40), encoded by (MA-055-83) or (MA-213-443).
- nicotinamide adenine dinucleotide phosphate + (s)-malate → pyruvate + NADPH + carbon dioxide in the cytoplasm. malate dehydrogenase (oxaloacetate-decarboxylating) (NADP[m] +) (EC 1.1.1.40), no gene assigned.
- adenosine 5'-triphosphate + orthophosphate + pyruvate → H+ + phosphoenolpyruvate + adenosine 5'-monophosphate + diphosphate in the cytoplasm. pyruvate, water dikinase (EC 2.7.9.2), encoded by MA-090-252.
- water + acetyl coenzyme a + 2-oxoglutarate → H+ + coenzyme a + 2-hydroxybutane-1,2,4-tricarboxylate in the cytoplasm. Homocitrate synthase (EC 2.3.3.14), encoded by MA-297-34.
- coenzyme a + acetoacetyl coenzyme a ⇌ 2 acetyl coenzyme a in the peroxisome. acetyl-CoA C-acetyltransferase (EC 2.3.1.9), encoded by MA-120-502.
- acetyl coenzyme a + water + glyoxylate ⇌ coenzyme a + H+ + (s)-malate in the peroxisome. Malate synthase (EC 2.3.3.9), encoded by (MA-270-70) or (MA-297-131).
- coenzyme a + acetoacetyl coenzyme a → 2 acetyl coenzyme a in the mitochondrion. acetyl-CoA C-acetyltransferase (EC 2.3.1.9), encoded by MA-153-356.

Genes: MA-090-252, MA-184-380, MA-153-351, MA-101-220, MA-055-255, MA-213-29, MA-182-48, MA-055-83, MA-213-443, MA-270-70, MA-297-131, MA-297-34, MA-120-502, MA-213-573, MA-153-356

Subsystem: Carbohydrate Metabolism:Pyruvate metabolism